A compound

## Properties
  Formula: C15H24
  Exact mass: 204.1878
  Mol weight: 204.35

## Reactions
  2-cis,6-trans-Farnesyl diphosphate <=> this compound + Diphosphate (R09610, EC 4.2.3.62)

## Classification
  Phytochemical compounds > Terpenoids > Sesquiterpenoids (C15) > Cadinanes

Name of this compound: (-)-gamma-Cadinene
KEGG compound C19738

## Cross-references
  PubChem: 135626205
  KNApSAcK: C00030345 C00036278
